Drug: Magnesium citrate (JAN/USP)
KEGG drug D03265
Also called: Tectlol (TN)

Properties
  Formula: (C6H5O7)2. 3Mg
  Exact mass: 449.9622
  Mol weight: 451.12

Efficacy
  Laxative

Interactions
  Drug interaction

Class
  Gastrointestinal agent
  DG01979  Magnesium containing preparation

Classification
  Anatomical Therapeutic Chemical (ATC) classification > A ALIMENTARY TRACT AND METABOLISM > A06 DRUGS FOR CONSTIPATION > A06A DRUGS FOR CONSTIPATION > A06AD Osmotically acting laxatives > A06AD19 Magnesium citrate
  Anatomical Therapeutic Chemical (ATC) classification > A ALIMENTARY TRACT AND METABOLISM > A12 MINERAL SUPPLEMENTS > A12C OTHER MINERAL SUPPLEMENTS > A12CC Magnesium > A12CC04 Magnesium citrate
  Anatomical Therapeutic Chemical (ATC) classification > B BLOOD AND BLOOD FORMING ORGANS > B05 BLOOD SUBSTITUTES AND PERFUSION SOLUTIONS > B05C IRRIGATING SOLUTIONS > B05CB Salt solutions > B05CB03 Magnesium citrate
  Therapeutic category of drugs in Japan > 7  Agents not mainly for therapeutic purpose > 72  Intracorporeal diagnostic agents > 721  X-ray contrast media > 7213  Adjuncts for contrast media
  Drug groups > Gastrointestinal agent > DG01979  Magnesium containing preparation

Comment
  Therapeutic category: 7213
  ATC code: A06AD19 A12CC04 B05CB03
  Product: D03265<JP>

Cross-references
  CAS: 3344-18-1
  PubChem: 17397418
  LigandBox: D03265
  NIKKAJI: J311.541K
